Pathway figure: Activation mechanisms of the ASK1 signaling pathway leading to JNK and p38MAPK phosphorylation
Paper: Tumor cell survival pathways activated by photodynamic therapy: a molecular basis for pharmacological inhibition strategies. Mans Broekgaarden, et al. Cancer Metastasis Rev. 2015;34:643-690. PMC4661210, F6
Automatic matches of the figure's words to Homo sapiens gene names (unchecked): TNF, FOS, TRAF2, TRAF5, TRAF6

Caption: Activation mechanisms of the ASK1 signaling pathway leading to JNK and p38MAPK phosphorylation. ROS can directly or indirectly (via GSH) oxidize the TRX subunits (TRX-ox) of the inactivated signalosome complex. Upon oxidation and subsequent dissociation of TRX, the ASK1 heteromer autophosphorylates and initiates downstream signaling. MKK4/7 are kinases responsible for the activation of JNK proteins, whereas MKK3/6 phosphorylate and activate the p38MAPKs. Downstream of the NF-κB, HIF-1, and FOS pathways, tumor cells and immune cells produce TNF-α. TNF-α binds the TNFR, which activates intracellular TRAF. These TRAFs stimulate the production of mitochondrial ROS and NADPH oxidase 1-derived ROS that stimulate the dissociation of TRX from the signalosome, but also bind TRX to prevent reassociation of TRX with ASK1
